Curated chemical-gene interactions, Comparative Toxicogenomics Database
Organism: Fundulus heteroclitus

Effects on cell and tissue processes:
- the compound inhibits the reaction [[sodium arsenite results in increased excretion] which results in increased transport of Texas red], in Kidney Tubules, Proximal (PMID 36201872)

Compound: Go 6976 (MeSH C081021)
